The Mpv17/Pmp22 4 TMS Putative Channel (Mpv17) Family (TC 1.A.126)
============================================================

Transporter Classification Database family. Class 1: Channels/Pores; subclass 1.A: α-Type Channels.

The Mpv17/Pmp22 4 TMS Putative Channel (Mpv17) Family

The 22-kDa peroxisomal membrane protein (PMP22) is a component of peroxisomal membranes. PMP22 seems to be involved in pore forming activity and may contribute to the unspecific permeability of the organelle membrane (Simske 2013). PMP22 is synthesized on free cytosolic ribosomes and then directed to the peroxisome membrane by specific targeting information, although this is not universally accepted (Egawa et al. 2009). Mpv17 is a closely related peroxisomal protein. In mouse, the Mpv17 protein is involved in the development of early-onset glomerulosclerosis. A homolog of Mpv17 in S. cerevisiae has been been found to be an integral membrane protein of the inner mitochondrial membrane where it has been proposed to have a role in ethanol metabolizm and tolerance during heat-shock (Trott and Morano 2004). Defects in MPV17 are associated with mitochondrial DNA depletion syndrome (MDDS) and Navajo neurohepatopathy (NNH) (Karadimas et al. 2006).

Mpv17 is a non-selective cation channel that modulates the membrane potential under normal conditions as well as conditions of oxidative stress (Antonenkov et al. 2015). It has a pore diameter of 1.8 nm, located in the channel's selectivity filter. The channel is weakly cation-selective and shows several subconductance states. Voltage-dependent gating of the channel is regulated by redox conditions and pH and is affected also in mutants mimicking a phosphorylated state. Likewise, the mitochondrial membrane potential (Δψm) and the cellular production of reactive oxygen species were higher in embryonic fibroblasts from Mpv17(-/-) mice. However, despite the elevated Δψm, the Mpv17-deficient mitochondria showed signs of accelerated fission. These observations uncover the role of MPV17 as a Δψm-modulating channel that apparently contributes to mitochondrial homeostasis under different conditions (Antonenkov et al. 2015).

Noise exposure is particularly stressful to hair-cell mitochondria, which must produce enough energy to meet high metabolic demands as well as regulate local intracellular Ca(2+) concentrations. Mitochondrial Inner Membrane Protein 17 (Mpv17) functions as a non-selective cation channel and plays a role in maintaining mitochondrial homeostasis. In zebrafish, hair cells in mpv17(a9/a9) mutants displayed elevated levels of reactive oxygen species (ROS), elevated mitochondrial calcium, hyperpolarized transmembrane potential, and greater vulnerability to neomycin, indicating impaired mitochondrial function (Holmgren and Sheets 2021). Chronically impaired hair-cell mitochondrial activity influences postsynaptic size under homeostatic conditions but does not exacerbate synapse loss following mechanical injury.

ATI-2307 represents a novel class of antifungal agents, whose mechanism is limited to yeasts via two mechanisms (Giamberardino et al. 2023). First, ATI-2307 is preferentially taken up into fungal cells relative to mammalian cells via a high affinity carrier mechanism regulated by Agp2, which is only present in fungal cells. Second, once internalized, ATI-2307 selectively disrupts the yeast mitochondrial membrane potential and respiratory chain resulting in rapid yeast cell death. While ATI-2307 collapsed the membrane potential of mitochondria isolated from Saccharomyces cerevisiae at 20 µM, it had no effect on the membrane potential of rat liver mitochondria (Giamberardino et al. 2023).